DEFB103B: innate immunity interactions
Curated in InnateDB. Organism: Homo sapiens.

- CCR2 interacts with DEFB103B (physical association). fluorescence-activated cell sorting, epithelial cell, embryonic kidney cell line, PMID 20483750